# zdhhc2, zinc finger, DHHC-type containing 2 (Danio rerio)

Lipid-related gene in the LIPID MAPS Proteome Database (LMP011926). Gene ID 541365. UniProt Q5BLG4.

Synonyms: wu:fk53a02; zgc:110777
Catalytic Activity: Palmitoyl-CoA + [protein]-L-cysteine = [protein]-S-palmitoyl-L-cysteine + CoA.
Similarity: Belongs to the DHHC palmitoyltransferase family.
Similarity: Contains 1 DHHC-type zinc finger.
Similarity: Contains DHHC-type zinc finger.
GO function: protein-cysteine S-palmitoyltransferase activity (IEA); zinc ion binding (IEA)
GO component: integral component of membrane (IEA)
Domains: Zinc finger, DHHC-type, palmitoyltransferase